Ortholog: galactofuranose transport system ATP-binding protein
KEGG ortholog K10820
Symbol: ytfR
EC: 7.5.2.9

[Pathways]
* ABC transporters (map02010)

[Functional classification]
* KEGG Orthology (KO) > Brite Hierarchies > Protein families: signaling and cellular processes > Transporters
* Enzymes > 7. Translocases > 7.5  Catalysing the translocation of carbohydrates and their derivatives > 7.5.2  Linked to the hydrolysis of a nucleoside triphosphate > 7.5.2.9  ABC-type D-galactofuranose transporter
* Transporters > ABC transporters, prokaryotic type > Saccharide, polyol, and lipid transporters > Galactofuranose transporter

[Genes in model organisms]
* Escherichia coli K-12 MG1655: ytfR

[Cross-references]
* COG: COG1129
* GO: 0103116
* TC: 3.A.1.2.14 3.A.1.2.23 3.A.1.2.25

[References]
* Horler RS et al. Furanose-specific sugar transport: characterization of a bacterial galactofuranose-binding protein. J Biol Chem 284:31156-63 (2009) doi:10.1074/jbc.M109.054296
